Organism: Salmonella arizonae (strain ATCC BAA-731 / CDC346-86 / RSK2980)

Sub-pathway: sulfite from sulfate
Step 1 of 3: Sulfate adenylyltransferase subunit 2, gene cysD (SARI_00021), UniProt A9MF23, EC 2.7.7.4
  sulfate + ATP + H(+) = adenosine 5'-phosphosulfate + diphosphate [RHEA:18133]
  Function: With CysN forms the ATP sulfurylase (ATPS) that catalyzes the adenylation of sulfate producing adenosine 5'-phosphosulfate (APS) and diphosphate, the first enzymatic step in sulfur assimilation pathway. APS synthesis involves the formation of a high-energy phosphoric-sulfuric acid anhydride bond driven by GTP hydrolysis by CysN coupled to ATP hydrolysis by CysD.
  Evidence for the pathway: by sequence model
Step 1 of 3: Sulfate adenylyltransferase subunit 1, gene cysN (SARI_00022), UniProt A9MF24, EC 2.7.7.4
  sulfate + ATP + H(+) = adenosine 5'-phosphosulfate + diphosphate [RHEA:18133]
  Function: With CysD forms the ATP sulfurylase (ATPS) that catalyzes the adenylation of sulfate producing adenosine 5'-phosphosulfate (APS) and diphosphate, the first enzymatic step in sulfur assimilation pathway. APS synthesis involves the formation of a high-energy phosphoric-sulfuric acid anhydride bond driven by GTP hydrolysis by CysN coupled to ATP hydrolysis by CysD.
  Evidence for the pathway: by sequence model
Step 2 of 3: Adenylyl-sulfate kinase, gene cysC (SARI_00023), UniProt A9MF25, EC 2.7.1.25
  adenosine 5'-phosphosulfate + ATP = 3'-phosphoadenylyl sulfate + ADP + H(+) [RHEA:24152]
  Evidence for the pathway: by sequence model
Step 3 of 3: Phosphoadenosine 5'-phosphosulfate reductase, gene cysH (SARI_00016), UniProt A9MF18, EC 1.8.4.8
  [thioredoxin]-disulfide + sulfite + adenosine 3',5'-bisphosphate + 2 H(+) = [thioredoxin]-dithiol + 3'-phosphoadenylyl sulfate [RHEA:11724]
  Location: Cytoplasm
  Function: Catalyzes the formation of sulfite from phosphoadenosine 5'-phosphosulfate (PAPS) using thioredoxin as an electron donor.
  Evidence for the pathway: by sequence model

Sub-pathway: hydrogen sulfide from sulfite (NADPH route)
Step 1 of 1: Sulfite reductase [NADPH] hemoprotein beta-component, gene cysI (SARI_00015), UniProt A9MF17, EC 1.8.1.2
  hydrogen sulfide + 3 NADP(+) + 3 H2O = sulfite + 3 NADPH + 4 H(+) [RHEA:13801]
  Cofactors: siroheme, [4Fe-4S] cluster
  Function: Component of the sulfite reductase complex that catalyzes the 6-electron reduction of sulfite to sulfide. This is one of several activities required for the biosynthesis of L-cysteine from sulfate.
  Evidence for the pathway: by sequence model
Step 1 of 1: Sulfite reductase [NADPH] flavoprotein alpha-component, gene cysJ (SARI_00014), UniProt A9MF16, EC 1.8.1.2
  hydrogen sulfide + 3 NADP(+) + 3 H2O = sulfite + 3 NADPH + 4 H(+) [RHEA:13801]
  Cofactors: FAD, FMN
  Evidence for the pathway: by sequence model

Pathway: hydrogen sulfide biosynthesis (sulfur metabolism) in Salmonella arizonae (strain ATCC BAA-731 / CDC346-86 / RSK2980).
